Pathway figure: Extrinsic and intrinsic apoptosis
Paper: The molecular machinery of regulated cell death. Daolin Tang, et al. Cell Res. 2019 May;29(5):347-364. PMC6796845, F2
Candidate Homo sapiens genes, from OCR of the figure and alias matching: TNF, TNFSF10, FASLG, BCL2, BAX, BAK1, BCL2L1, DCC, DIABLO, CYCS, HTRA2, APAF1, FADD, CASP10, CASP8, BID, CASP9
Candidate Mus musculus genes, from OCR of the figure and alias matching: Tnf, Tnfsf10, Bcl2, Bax, Bak1, Bcl2l1, Fas, Tnfrsf1a, Dcc, Diablo, Cycs, Htra2, Apaf1, Fadd, Casp8, Bid, Casp9, Casp7, Casp6, Casp3

Caption: Extrinsic and intrinsic apoptosis. Extrinsic apoptosis is induced by the addition of death receptor ligands or by the withdrawal of dependence receptor ligands. CASP8 and CASP10 initiate death receptor-mediated extrinsic apoptosis, whereas CASP9 initiates the withdrawal of dependence receptor ligand-mediated extrinsic apoptosis. Pro-CASP8 and pro-CASP10 are enzymatically inactive until they interact with FADD (Fas-associated via death domain), which is activated upon binding to cell death receptors responding to their ligands. DNA damage, hypoxia, metabolic stress, and other factors can induce intrinsic apoptosis, which begins with MOMP and leads to the release of mitochondrial proteins (e.g., CYCS) into the cytosol. Cytosolic CYCS interacts with APAF1, which recruits pro-CASP9 to form the apoptosome. MOMP is tightly controlled by the BCL2 family, including its pro-apoptotic and anti-apoptotic members. CASP3, CASP6, and CASP7 are considered the common effector caspases for both extrinsic and intrinsic apoptosis. In addition, the extrinsic pathway can trigger intrinsic mitochondrial apoptosis through the generation of truncated BID (tBID) by activated CASP8. tBID can further translocate to mitochondria and cause MOMP through the activation of BAX and BAK1
